Critical Review of Analytical Methods for the Quantification of Phthalates Esters in Two Important European Food Products: Olive Oil and Wine
A Critical Review of Analytical Methods for the Quantification of Phthalates Esters in Two Important European Food Products: Olive Oil and Wine. Flávia Freitas, et al. Molecules. 2023 Nov;28(22). PMC10673500, F3

Metabolic pathway of phthalic acid esters
